DUX4L6 (Homo sapiens): relations recorded in Comparative Toxicogenomics Database

DUX4L6 is affected by aflatoxin B1 [PMID 27153756].